Organism: Homo sapiens

Complexes listed under this subunit:
1. [this subunit] x2 [PDB; PDB:5jpw]

Subunit: DYNC1I2